Organism: Thiobacillus denitrificans
Source: RegPrecise 3
Regulator type: Transcription factor
Regulation mode: repressor
Size: 3 genes in 2 operons
Method: comparative genomics reconstruction; positions are relative to the first gene's start codon

Regulated operons:
- rpoH. Site: TTAGCACTCCCAATGCGCGAGTGCTAA at -52 (score 7). Genes: rpoH (Tbd_0345): Heat shock response RNA polymerase sigma factor RpoH (Sigma 32).
- groS-groL. Site: TCAGCACTCTATGGCGGCGAGTGCTAA at -102 (score 6.8). Genes: groS (Tbd_0092): Heat shock protein 60 family co-chaperone GroES; groL (Tbd_0091): Heat shock protein 60 family chaperone GroEL.

Regulon: HrcA regulon
Biological process: Heat shock response
Effector: Heat shock
Regulator family: HrcA
Regulator locus tag: Tbd_2032
Regulog: HrcA - Various betaproteobacteria
